The Isoniazid-resistance (IniABC) Family (TC 9.B.282)
=====================================================

Transporter Classification Database family. Class 9: Incompletely Characterized Transport Systems; subclass 9.B: Putative transport proteins. 1 transport systems.

9.B.282.1.1  Proteins of the iniBAC operon all give rise to multidrug resistance when mutated. They may function with the MFS drug efflux pump, EfpA (TC# 2.A.1.3.78). See family description for the evidence that ImiABC is involved in drug resistance (Colangeli et al. 2007). ImiA and ImiC have N-terminal regions that are homologous to each other. IniB is rich in glycines and shows apparent similarity to members of families 9.B.96, 1.B.89, 1.B.94 and 1.B.95, all of which may belong to the PE/PPE superfamily and are glycine-rich. The apparent similarity may be an artifactual due the presence of redundant sequences of similar limited amino acid compositions.
Example: IniABC of Mycobacterium tuberculosis IniA, P9WJ99, 640 aas and 2 TMSs IniB, P9WJ97, 479 aas and 4 TMSs IniC, P9WJ95, 493 aas and 2 TMSs
Proteins: iniA (P9WJ99) - Isoniazid-induced protein IniA - Mycobacterium tuberculosis (strain ATCC 25618 / H37Rv) - 2 TMS; iniB (P9WJ97) - Isoniazid-induced protein IniB - Mycobacterium tuberculosis (strain ATCC 25618 / H37Rv) - 4 TMS; iniC (P9WJ95) - Isoniazid-induced protein IniC - Mycobacterium tuberculosis (strain ATCC 25618 / H37Rv) - 2 TMS